Lisuride
Homo sapiens, Comparative Toxicogenomics Database, MeSH D008090

Lisuride results in increased expression of:
- IFNG (PMID 7948314)

Interactions in context:
- Lisuride binds to and results in decreased activity of HTR7 protein (PMID 18996971, 19509219)
- [Lisuride binds to and results in decreased activity of HTR7 protein] inhibits the reaction [Colforsin results in increased abundance of Cyclic AMP] (PMID 19509219)
- Lisuride inhibits the reaction [Metoclopramide results in increased secretion of PRL protein] (PMID 386688)
- Lisuride results in decreased expression of and results in decreased secretion of PRL protein (PMID 386688)
- Lisuride inhibits the reaction [SLC22A2 protein results in increased uptake of 4-(4-dimethylaminostyryl)-1-methylpyridinium] (PMID 21599003)
